Pathway figure: HSP27 mediated suppression of apoptosis promotes tumorigenesis
Paper: Targeting Heat Shock Proteins in Cancer: A Promising Therapeutic Approach. Suman Chatterjee, et al. Int J Mol Sci. 2017 Sep;18(9):1978. PMC5618627, Figure 2
Text mining of the figure suggests these Homo sapiens genes: MAPKAPK2, MAPKAPK3, FAS

Caption: HSP27 mediated suppression of apoptosis promotes tumorigenesis. (A) Schematic representation of conformational structural switching between different states. HSP27 exists as large oligomers when unphosphorylated and performs their chaperonage activities. Upon phosphorylation at specific serine residues by activated mitogen-activated protein kinase (MAPK) pathway, HSP27 switches to smaller oligomers losing their chaperonage activities, but gaining their pro-oncogenic functions. Green arrow represents activation via phosphorylation and red arrow represents deactivation via dephosphorylation. (B) HSP27 has important functions in regulating protein folding, actin cytoskeleton, decreasing oxidative stress and suppression of apoptosis and other forms of cell death. Hyperactivation of HSP27 can induce blockage at multiple steps of apoptosis as shown in the figure. Upregulation of HSP27 is a critical survival mechanism for the stressed cell and is co-opted by the malignant cell to adapt to and survive cellular stress. Phosphorylation status determines the importance of some of HSP27’s interactions, however, for simplicity, it is not addressed in this figure. Green arrows indicate the activation steps involved in apoptosis. Red arrows originating from HSP27 represent induction of different processes.
